ZNF280B (Homo sapiens): relations recorded in Comparative Toxicogenomics Database
Pathway Commons computed the links between genes from records about chemicals. Many just mean that two genes share a chemical or a treatment in the cited papers.

ZNF280B has its expression controlled by NOG [PMID 27188386].
ZNF280B is affected by FR900359 [PMID 37730182]; all-trans-retinoic acid [PMID 21934132]; aristolochic acid A [PMID 33212167]; benzo[a]pyrene [PMID 27901495]; caffeine [PMID 35688186]; dorsomorphin [PMID 27188386]; formaldehyde [PMID 20655997]; lead(0) [PMID 31636367]; nickel sulfate [PMID 22714537]; paracetamol [PMID 22230336]; phenylmercury acetate [PMID 26272509, 27188386]; potassium chromate [PMID 22714537]; sodium arsenite [PMID 22714537]; sunitinib [PMID 31533062]; temozolomide [PMID 31758290]; trichostatin A [PMID 24935251]; valproic acid [PMID 23179753, 24935251, 26272509, 27188386, 28001369, 29154799].